Ortholog: chromosome partition protein MukB
KEGG ortholog K03632
Symbol: mukB

Functional classification
  KEGG Orthology (KO) > Brite Hierarchies > Protein families: genetic information processing > Chromosome and associated proteins
  Chromosome and associated proteins > Prokaryotic type > Chromosome partitioning proteins > MukBEF complex

Genes in model organisms
  Escherichia coli K-12 MG1655: mukB

Cross-references
  COG: COG3096

References
  Sawitzke JA and Austin S. Suppression of chromosome segregation defects of Escherichia coli muk mutants by mutations in topoisomerase I. Proc Natl Acad Sci U S A 97:1671-6 (2000) doi:10.1073/pnas.030528397
